PIGK, phosphatidylinositol glycan anchor biosynthesis, class K (Homo sapiens)

Lipid-related gene in the LIPID MAPS Proteome Database (LMP001340). Gene ID 10026. UniProt Q92643.

Synonyms: GPI8
Alternate names: GPI-anchor transamidase; PIG-K; GPI8 homolog; GPI transamidase subunit; phosphatidylinositol glycan, class K; phosphatidylinositol-glycan biosynthesis class K protein
Map Location: 1p31.1
EC Number: 3.-.-.-
Summary: This gene encodes a member of the cysteine protease family C13 that is involved in glycosylphosphatidylinositol (GPI)-anchor biosynthesis. The GPI-anchor is a glycolipid found on many blood cells and serves to anchor proteins to the cell surface. This protein is a member of the multisubunit enzyme, GPI transamidase and is thought to be its enzymatic component. GPI transamidase mediates GPI anchoring in the endoplasmic reticulum, by catalyzing the transfer of fully assembled GPI units to proteins. [provided by RefSeq, Jul 2008]
Function: Mediates GPI anchoring in the endoplasmic reticulum, by replacing a protein's C-terminal GPI attachment signal peptide with a pre-assembled GPI. During this transamidation reaction, the GPI transamidase forms a carbonyl intermediate with the substrate protein.
Pathway: Glycolipid biosynthesis; glycosylphosphatidylinositol- anchor biosynthesis.
Ptm: The disulfide bond between PIGK/GPI8 and PIGT is important for normal enzyme activity.
Similarity: Belongs to the peptidase C13 family.
Subcellular Location: Endoplasmic reticulum membrane ; Single-pass type I membrane protein .
Subunit: Forms a complex with PIGT, PIGS, PIGU and GAA1.
KEGG pathways: Glycosylphosphatidylinositol(GPI)-anchor biosynthesis; Metabolic pathways
Reactome pathways: Attachment of GPI anchor to uPAR
GO function: cysteine-type endopeptidase activity (IEA); GPI-anchor transamidase activity (IMP); protein disulfide isomerase activity (TAS)
GO process: attachment of GPI anchor to protein (TAS); cellular protein metabolic process (TAS); C-terminal protein lipidation (TAS); post-translational protein modification (TAS); protein folding (TAS)
GO component: endoplasmic reticulum membrane (TAS); GPI-anchor transamidase complex (IMP); integral component of endoplasmic reticulum membrane (NAS); membrane (IDA)
Domains: GPI-anchor transamidase; Peptidase C13, legumain